Overview of pyrimidine de novo synthesis and pyrimidine salvage pathways in Arabidopsis
UMP Pyrophosphorylase: A Moonlighting Protein with Essential Functions in Chloroplast Development and Photosynthesis Establishment. Stéphanie Arrivault. Plant Physiol. 2019 Aug;180(4):1779-1780. PMC6670083, Figure 1

Overview of pyrimidine de novo synthesis and pyrimidine salvage pathways in Arabidopsis. The pyrimidine de novo synthesis pathway is distributed between chloroplast and cytosol (dashed line). Pyrimidine salvage occurs predominantly via uridine/cytidine, while salvage via uracil has a nonessential role (gray). CDA1, cytidine deaminase 1, NSH1, nucleoside hydrolase 1, Pluto, plastidic nucleobase transporter, PUMPKIN, UMP kinase; NDPK2, nucleoside diphosphate kinase 2.

Text mining of the figure suggests these Homo sapiens genes: UPP1, UCK1, UCK2, TSPYL2
